Nxf1 (MGI:MGI:1858330)
Organism: Mus musculus
Type: Gene Ontology causal activity model

Annotated activities:
- Nxf1 has RNA binding [direct assay: PMID 11579093]
- Nxf1 has mRNA binding [direct assay: PMID 15820316]
- Nxf1 acts causally upstream of or within RNA export from nucleus [direct assay: PMID 11579093]
- Nxf1 acts causally upstream of or within poly(A)+ mRNA export from nucleus [physical interaction: PMID 15820316]
- Nxf1 has protein binding; input Nup62 [physical interaction: PMID 11579093]
- Nxf1 has protein binding; input Nxt1 [physical interaction: PMID 15820316]
- Nxf1 has protein binding; input Nxt2 [physical interaction: PMID 15820316]
- Nxf1 has protein binding [physical interaction: PMID 15820316]
Other statements:
- Nxf1 (located in nuclear inclusion body) [direct assay: PMID 15615787]
- Nxf1 (located in nucleus) [direct assay: PMID 15820316]
- Nxf1 (part of nuclear pore) [direct assay: PMID 11579093]
- poly(A)+ mRNA export from nucleus